Kinetic measurements of one enzymatic reaction
Mus musculus: enzyme, Cntfr (O88507), Jak1 (P52332), Ifna1 (P01572). Source: Control mechanism of JAK/STAT signal transduction pathway (PMID 12527385).
  - forward direction; tissue liver; unimolecular rate constant 0.2 s^-1, bimolecular rate constant 4e+07 M^-1 s^-1

Reaction: 2 IFNRJ <-> IFNRJ2 (SABIO-RK)